A biochemical reaction

Equation
UDP-N-acetyl-alpha-D-glucosamine + 3-beta-D-Glucuronosyl-3-beta-D-galactosyl-4-beta-D-galactosyl-O-beta-D-xylosylprotein <=> UDP + alpha-N-Acetyl-D-glucosaminyl-(1->4)-beta-D-glucuronosyl-(1->3)-beta-D-galactosyl-(1->3)-beta-D-galactosyl-(1->4)-beta-D-xylosylproteoglycan

Compounds
UDP (C00015, C9H14N2O12P2)
UDP-N-acetyl-alpha-D-glucosamine (C00043, C17H27N3O17P2)
3-beta-D-Glucuronosyl-3-beta-D-galactosyl-4-beta-D-galactosyl-O-beta-D-xylosylprotein (C04903, C27H42N2O23R2)
alpha-N-Acetyl-D-glucosaminyl-(1->4)-beta-D-glucuronosyl-(1->3)-beta-D-galactosyl-(1->3)-beta-D-galactosyl-(1->4)-beta-D-xylosylproteoglycan (C15656, C35H55N3O28R2)

Substrate-product pairs
UDP / UDP-N-acetyl-alpha-D-glucosamine (RC00005)
3-beta-D-Glucuronosyl-3-beta-D-galactosyl-4-beta-D-galactosyl-O-beta-D-xylosylprotein / alpha-N-Acetyl-D-glucosaminyl-(1->4)-beta-D-glucuronosyl-(1->3)-beta-D-galactosyl-(1->3)-beta-D-galactosyl-(1->4)-beta-D-xylosylproteoglycan (RC00049)

Name of this reaction: UDP-N-acetyl-D-glucosamine:beta-D-glucuronosyl-(1->3)-beta-D-galactosyl-(1->3)-beta-D-galactosyl-(1->4)-beta-D-xylosyl-proteoglycan
KEGG reaction R07397
Also called: 4IV-alpha-N-acetyl-D-glucosaminyltransferase

Enzymes
glucuronosyl-galactosyl-proteoglycan 4-alpha-N-acetylglucosaminyltransferase (EC 2.4.1.223)

Comment
Same as: R05930

Cross-references
RHEA: 16224
